Niacinamide
Oryzias latipes, Comparative Toxicogenomics Database, MeSH D009536

Effects on cell and tissue processes:
- [bisphenol A affects nicotinamide metabolic process] which results in decreased abundance of Niacinamide, in Ovary (PMID 37581432)
